# SCAF1
Organism: Homo sapiens
Identifier: Q9H7N4
Protein name: Splicing factor, arginine/serine-rich 19

Regulation collected from pathway and interaction resources:
Binding partners, no direction known: UBQLN4 [HPRD, SPIKE; PMID 16713569]

Intercellular roles and location: intracellular